MNXR179773: R_L_ascorbate_oxygen_oxidoreductase

Reaction: L-dehydroascorbic acid + 2 H2O = L-ascorbate + O2
Not balanced or not checked.
Compounds:
- L-dehydroascorbic acid (MNXM1108062; chebi:27956), C6H6O6, charge 0, SMILES O=C1O[C@H]([C@@H](O)CO)C(=O)C1=O
- H2O (WATER; mnx:WATER), H2O, charge 0, SMILES [H]O[H]
- L-ascorbate (MNXM727871; chebi:38290), C6H7O6, charge -1, SMILES O=C1O[C@H]([C@@H](O)CO)C([O-])=C1O
- O2 (MNXM735438; chebi:15379), O2, charge 0, SMILES O=O

The same reaction in each source database:
- ModelSEED rxn31384 (R_L_ascorbate_oxygen_oxidoreductase; R_R00068_c): O2 + L-Ascorbate + 3 H+ = 2 H2O + Dehydroascorbate
